Pathway: chitin degradation
Organism: Escherichia coli O9:H4 (strain HS)

Class: Glycan degradation

Member: Chitooligosaccharide deacetylase, gene chbG (EcHS_A1815), UniProt A8A0S5, EC 3.5.1.105
  N,N'-diacetylchitobiose + H2O = N-acetyl-beta-D-glucosaminyl-(1->4)-D-glucosamine + acetate [RHEA:27469]
  diacetylchitobiose-6'-phosphate + H2O = N'-monoacetylchitobiose-6'-phosphate + acetate [RHEA:35083]
  Cofactors: Mg(2+)
  Location: Cytoplasm
  Function: Involved in the degradation of chitin. ChbG is essential for growth on the acetylated chitooligosaccharides chitobiose and chitotriose but is dispensable for growth on cellobiose and chitosan dimer, the deacetylated form of chitobiose. Deacetylation of chitobiose-6-P and chitotriose-6-P is necessary for both the activation of the chb promoter by the regulatory protein ChbR and the hydrolysis of phosphorylated beta-glucosides by the phospho-beta-glucosidase ChbF. Catalyzes the removal of only one acetyl group from chitobiose-6-P to yield monoacetylchitobiose-6-P, the inducer of ChbR and the substrate of ChbF.
  Evidence for the pathway: by sequence model
